Complex: Mitochondrial 2-oxoglutarate dehydrogenase complex,CG1544 variant
Organism: Drosophila melanogaster
Complex Portal accession: CPX-9044
Also called: Oxoadipate dehydrogenase complex

Catalyzes the oxidative decarboxylation of alpha-ketoglutarate to succinyl-CoA, NADH and CO2 in the tricarboxylic acid (TCA) cycle. Succinyl-CoA is then converted to succinate by succinyl-CoA synthetase. The enzyme complex thus generates metabolites and reduced electron carriers for oxidative phosphorylation.

Properties: The enzyme complex is composed of multiples of three subunits. The alpha-KGDHC subunit serves as a structural core unit. The CG1544 and E3 subunits sit in the periphery of the E2 core

Gene Ontology: oxoglutarate dehydrogenase complex (GO:0045252); tricarboxylic acid cycle (GO:0006099); oxoglutarate dehydrogenase (succinyl-transferring) activity (GO:0004591); mitochondrion (GO:0005739); 2-oxoglutarate metabolic process (GO:0006103)

Components:
FAD(3-) (CHEBI:57692)
thiamine(1+) diphosphate(3-) (CHEBI:58937)
(R)-lipoate (CHEBI:83088)
CG1544 (Probable 2-oxoadipate dehydrogenase complex component E1 homolog, UniProt Q9VA02)
CG5214 (UniProt Q9VGQ1)
CG7430 (UniProt Q9VVL7)

Evidence: biological system reconstruction evidence based on inference from background scientific knowledge used in manual assertion (ECO:0005547)
References: PMID 38741935, PMID 37272588